R-spondin 2
KEGG ortholog K23097
Symbol: RSPO2

Pathways
Wnt signaling pathway (map04310)

Diseases
Tetra-amelia syndrome (H00636)

Genes in model organisms
Homo sapiens (human): RSPO2
Mus musculus (house mouse): Rspo2
Rattus norvegicus (rat): Rspo2
Danio rerio (zebrafish): rspo2

References
Szenker-Ravi E et al. RSPO2 inhibition of RNF43 and ZNRF3 governs limb development independently of LGR4/5/6. Nature 557:564-569 (2018) doi:10.1038/s41586-018-0118-y
